Protein: PREB (prolactin regulatory element binding)
Species: Homo sapiens
Database: PhosphoSitePlus regulatory sites
Protein type: GEF, misc.; Membrane protein, integral; Transcription factor
UniProt: Q9HCU5

Modified sites with a known effect (1):
- Y10 phosphorylation: RRRAPELyRAPFPLY | function: activity, inhibited | process: signaling pathway regulation | note: regulates endoplasmic reticulum (ER) signaling | PMID 31227593
